Regulon: TreR regulon
Organism: Thermotoga lettingae TMO
Source: RegPrecise 3
Regulator type: Transcription factor
Regulation mode: repressor
Size: 5 genes in 1 operons
Method: comparative genomics reconstruction; positions are relative to the first gene's start codon
Biological process: Trehalose utilization
Effector: Trehalose
Regulator family: ROK
Regulator locus tag: Tlet_1840
Regulog: TreR - Thermotogales

Regulated operons:
- treX-treY-treZ-treT-treR. Site: ATTAATTCATGTTACGACAAAAT at -8 (score 5.7). Genes: treX (Tlet_1844): Predicted trehalose ABC transporter, substrate-binding component (Archaea-type); treY (Tlet_1843): Predicted trehalose ABC transporter, permease component 1 (Archaea-type); treZ (Tlet_1842): Predicted trehalose ABC transporter, permease component 2 (Archaea-type); treT (Tlet_1841): Trehalose synthase, nucleoside diphosphate glucose dependent; treR (Tlet_1840): Regulator of trehalose utilization TreR, ROK family.
